MNXR144967: dihydrolipoylprotein:NAD+ oxidoreductase

Reaction: NADH (MNXM10) + Lipoylprotein (MNXM741249) = Dihydrolipoylprotein (MNXM731215) + NAD(+) (MNXM8)
Not balanced or not checked.
Compounds:
- NADH (MNXM10; chebi:57945), C21H27N7O14P2, charge -2, SMILES NC(=O)C1=CN([C@@H]2O[C@H](COP(=O)([O-])OP(=O)([O-])OC[C@H]3O[C@@H](N4C=NC5=C4N=CN=C5N)[C@H](O)[C@@H]3O)[C@@H](O)[C@H]2O)C=CC1
- Lipoylprotein (MNXM741249; keggC:C02051), C8H14NOS2*, charge 0, SMILES [*]NC(=O)CCCC[C@@H]1CCSS1
- Dihydrolipoylprotein (MNXM731215; keggC:C02972), C8H16NOS2*, charge 0, SMILES [*]NC(=O)CCCC[C@@H](S)CCS
- NAD(+) (MNXM8; chebi:57540), C21H26N7O14P2, charge -1, SMILES NC(=O)C1=CC=C[N+]([C@@H]2O[C@H](COP(=O)([O-])OP(=O)([O-])OC[C@H]3O[C@@H](N4C=NC5=C4N=CN=C5N)[C@H](O)[C@@H]3O)[C@@H](O)[C@H]2O)=C1
EC numbers: 1.8.1.4 (dihydrolipoyl dehydrogenase)

The same reaction in each source database:
- KEGG R03815 (dihydrolipoylprotein:NAD+ oxidoreductase): Dihydrolipoylprotein + NAD+ <=> Lipoylprotein + NADH + H+
